Pathway figure: Exosomal Wnt7a from a low metastatic subclone promotes lung metastasis of a highly metastatic subclone in the murine 4t1 breast cancer
Paper: Exosomal Wnt7a from a low metastatic subclone promotes lung metastasis of a highly metastatic subclone in the murine 4t1 breast cancer. Chunning Li, et al. Breast Cancer Res. 2022;24:60. PMC9469633, F8
Automatic matches of the figure's words to Homo sapiens gene names (unchecked): WNT7A, CTNNB1, MTOR
Automatic matches of the figure's words to Mus musculus gene names (unchecked): Caf, Wnt7a, Ctnnb1, Mtor

Caption: A low metastatic subclone promotes lung metastasis of highly metastatic subclone via exosomal Wnt7a. Tumors comprise multiple subclones with different features. In the TME of 4T1 BC, LM.4T1 cells secrete exosomes containing Wnt7a, leading to the activation of the PI3K/Akt/mTOR signaling pathway and subsequent increases in the stemness and invasion in HM.4T1 cells. LM.4T1-derived Wnt7a also increases angiogenesis, contributing to the increased metastasis by HM.4T1 cells
